Kinetic measurements of one enzymatic reaction
Escherichia coli: beta-ketoacyl-acyl-carrier-protein synthase II (EC 2.3.1.179).
  - forward direction; rate law Michaelis-Menten; pH 7.2, 25 °C; Vmax 0.0003833 mol s^-1 g^-1, concentration(Malonyl-[acyl-carrier protein]) 0.0001 M, Km(cis-3-Decenoyl-[acyl-carrier protein]) 1.4e-05 M
Escherichia coli: beta-ketoacyl-acyl-carrier-protein synthase I (EC 2.3.1.41).
  - forward direction; rate law Michaelis-Menten; pH 7.2, 25 °C; Vmax 0.0003333 mol s^-1 g^-1, Km(cis-3-Decenoyl-[acyl-carrier protein]) 1.2e-05 M, concentration(Malonyl-[acyl-carrier protein]) 0.0001 M

Reaction: Malonyl-[acyl-carrier protein] + cis-3-Decenoyl-[acyl-carrier protein] <-> CO2 + Holo-[acyl-carrier protein] + 3-Oxo-dodecenoyl-[acyl-carrier protein] (SABIO-RK)